MNXR117923: 2,5-pyridinedicarboxylate synthase

Reaction: 2 H(+) + (2Z,4Z)-2-amino-5-formylhexa-2,4-dienedioate = isocinchomeronic acid + H2O
Mass and charge balanced.

The same reaction in each source database:
- MetaCyc RXN-13143 (2,5-pyridinedicarboxylate synthase): (2Z,4Z)-2-amino-5-formylhexa-2,4-dienedioate => 2,5-pyridinedicarboxylate + H2O
- ModelSEED rxn47316 (2,5-pyridinedicarboxylate synthase): (2Z,4Z)-2-amino-5-carboxymuconate-6-semialdehyde = H2O + H+ + 2,5-pyridinedicarboxylate
